Subunit: FCHO2
Organism: Homo sapiens

Complexes listed under this subunit:
FCHO2 x3 [PDB; PDB:2v0o, PDB:7oi5, PDB:7ohz]